Pathway: GMP biosynthesis
Organism: Shewanella pealeana (strain ATCC 700345 / ANG-SQ1)

Class: Purine metabolism

Sub-pathway: GMP from XMP (L-Gln route)
Step 1 of 1: GMP synthase [glutamine-hydrolyzing], gene guaA (Spea_1314), UniProt A8H254, EC 6.3.5.2
  XMP + L-glutamine + ATP + H2O = GMP + L-glutamate + AMP + diphosphate + 2 H(+) [RHEA:11680]
  Function: Catalyzes the synthesis of GMP from XMP.
  Evidence for the pathway: by sequence model
